An enzyme class
Reactions measured:
- S-Adenosyl-L-methionine + (+)-6a-Hydroxymaackiain <-> S-Adenosyl-L-homocysteine + Pisatin

EC 2.1.1.270, (+)-6a-hydroxymaackiain 3-O-methyltransferase (SABIO-RK enzyme)
Other names: HM3OMT; HMM2
Class: Transferases > Transferring one-carbon groups > Methyltransferases